Organism: Homo sapiens

Steps in order:

(1) MECP2 binds PPARG gene promoter
Based on studies in mouse hepatocytes (Mann et al. 2010) and rat lung cells (Joss-Moore et al. 2014), MECP2 binds to the promoter region of the PPARG gene, encoding a nuclear receptor PPAR-gamma.
MECP2 + PPARG gene → MECP2:PPARG gene
Location: nucleoplasm
Where:
  MECP2 = any of MECP2A, MECP2B
  MECP2:PPARG gene = complex of MECP2, PPARG gene
PMID: 21425435, 19843474
Next: step 2

(2) PPARG gene expression is inhibited by MECP2
Based on studies in mouse hepatocytes (Mann et al. 2011) and rat lung cells (Joss-Moore et al. 2011), transcription of the PPARG gene is inhibited by binding of MECP2 to PPARG promoter. Binding of MECP2 to the PPAR gene correlates with the appearance of repressive methylation marks on histones associated with the PPARG promoter (Mann et al. 2010).
PPARG gene → PPARG
Location: nucleoplasm
Negative regulators: MECP2:PPARG gene (active unit: MECP2)
PMID: 21425435, 19843474

(3) MECP2 binds CREB1 gene promoter
Based on studies in mice, MECP2 binds the promoter region of the CREB1 gene (Chahrour et al. 2008).
MECP2 + CREB1 gene → MECP2:CREB1 gene
Location: nucleoplasm
Where:
  MECP2:CREB1 gene = complex of MECP2, CREB1 gene
PMID: 18511691
Next: step 4

(4) CREB1 gene expression is stimulated by MECP2
Based on studies in mice, transcription of the CREB1 gene is directly stimulated by binding of MECP2 to the CREB1 promoter region (Chahrour et al. 2008).
CREB1 gene → CREB1
Location: nucleoplasm
Activated by: MECP2:CREB1 gene (active unit: MECP2)
PMID: 18511691
Leads on, in another pathway, to: MECP2 binds CREB1

(5) MECP2 binds RBFOX1 gene promoter
Based on studies in mice, MECP2 binds the promoter region of the RBFOX1 (A2BP1) gene, encoding RNA binding protein fox-1 homolog 1, also known as Ataxin-2-binding protein 1 or Fox-1 homolog A (Chahrour et al. 2008).
MECP2 + A2BP1 gene (RBFOX1) → MECP2:RBFOX1 gene
Location: nucleoplasm
Where:
  MECP2:RBFOX1 gene = complex of MECP2, A2BP1 gene (RBFOX1)
PMID: 18511691
Next: step 6

(6) RBFOX1 gene expression is inhibited by MECP2
Based on studies in mice, transcription of the RBFOX1 (A2BP1) gene, encoding RNA binding protein fox-1 homolog 1 (also known as Ataxin-2-binding protein 1 or Fox-1 homolog A) is directly inhibited by MECP2 (Chahrour et al. 2008).
A2BP1 gene (RBFOX1) → RBFOX1
Location: nucleoplasm
Negative regulators: MECP2:RBFOX1 gene (active unit: MECP2)
PMID: 18511691

(7) MECP2 binds MEF2C gene promoter
Based on studies in mice, MECP2 binds the promoter region of the MEF2C gene, encoding myocyte-specific enhancer factor 2C (Chahrour et al. 2008).
MECP2 + MEF2C gene → MECP2:MEF2C gene
Location: nucleoplasm
Where:
  MECP2:MEF2C gene = complex of MECP2, MEF2C gene
PMID: 18511691
Next: step 8

(8) MEF2C gene expression is inhibited by MECP2
Based on studies in mice, transcription of the MEF2C gene is directly inhibited by MECP2 (Chahrour et al. 2008). MEF2C encodes myocyte-specific enhancer factor 2C, a transcription factor involved in hippocampus-dependent learning and memory (Barbosa et al. 2008).
MEF2C gene → MEF2C
Location: nucleoplasm
Negative regulators: MECP2:MEF2C gene (active unit: MECP2)
PMID: 18511691, 18599438

Participating genes (5): CREB1, MECP2, MEF2C, PPARG, RBFOX1

Name of the pathway: MECP2 regulates transcription factors
Reactome R-HSA-9022707

Parent pathway: Transcriptional Regulation by MECP2

MECP2 regulates transcription of several transcription factors involved in functioning of the nervous system, such as CREB1, MEF2C, RBFOX1 (Chahrour et al. 2008) and PPARG (Mann et al. 2010, Joss Moore et al. 2011).
PMID: 18511691, 21425435, 19843474